Organism: Sphingomonas wittichii RW1
Source: RegPrecise 3
Regulator type: Transcription factor
Regulation mode: repressor
Size: 2 genes in 2 operons
Method: comparative genomics reconstruction; positions are relative to the first gene's start codon

Regulated operons:
Operon tonB1
  Site: CCATCGTAATGATGTATCATTGC at -70 (score 5.1)
  tonB1 (Swit_2441): Ferric siderophore transport system, periplasmic binding protein TonB
Operon PF03203
  Site: GCAATGATATATTGTATCTTCGA at -55 (score 5.4)
  PF03203 (Swit_1463): MerC-like membrane protein

Regulon: Zur regulon
Biological process: Zinc homeostasis
Effector: Zinc ion, (Zn2+)
Regulator family: FUR
Regulator locus tag: Swit_1462
Regulog: Zur - Sphingomonadales
